Currently tested pharmaceuticals targeting the Wnt pathway in cancer
Wnt signaling in cancer. T Zhan, et al. Oncogene. 2017 Mar;36(11):1461-1473. PMC5357762, F3

Currently tested pharmaceuticals targeting the Wnt pathway in cancer. Schematic representation of the canonical Wnt signaling pathway with pharmaceutical modulators. All depicted drugs are currently undergoing testing in Phase 1/2 against various types of cancer (see also ).

Text mining of the figure suggests these Mus musculus genes: Fzd10, Fzd7, Wnt5a, Ctnnb1
